Dnph1 (2'-deoxynucleoside 5'-phosphate N-hydrolase 1)
Mus musculus, PhosphoSitePlus regulatory sites

Protein type: EC 3.2.2.-; Hydrolase
UniProt: Q80VJ3

Modified sites with a known effect (1):
- S17 phosphorylation: CSVYFCGsIRGGRED | domain Nuc_deoxyrib_tr | function: enzymatic activity, inhibited | note: contibutes to substrate binding and catalysis | PMID 20962348
